camphanic acid
Homo sapiens, Comparative Toxicogenomics Database, MeSH C500772

Effects on cell and tissue processes:
- [perfluorooctanoic acid affects lactone metabolic process] which results in increased abundance of camphanic acid, in Neurons, Cell Line, Tumor (PMID 34029635)
